Saccharomyces cerevisiae S288C: enzymatic reactions outside pathways, EC 5.3

Source: YeastPathways

Reactions:
- (3E)-tetradec-3-enoyl-CoA <=> 2E)-tetradec-2-enoyl-CoA (EC 5.3.3.8; RXN-14716)
   enzyme: putative dodecenoyl-CoA isomerase, encoded by DCI1 (YOR180C)
   enzyme: Δ3-Δ2-enoyl-CoA isomerase, encoded by ECI1 (YLR284C); evidence: experimental, PMID 9837886, 9813046, 11302517, 11399063, 14741345
- (3E,5Z)-tetradeca-3,5-dienoyl-CoA <=> (2E,4E)-tetradeca-2,4-dienoyl-CoA (EC 5.3.3.21; RXN-14714)
   enzyme: Δ3,5-Δ2,4-dienoyl-CoA isomerase, encoded by DCI1 (YOR180C); evidence: experimental, PMID 10381339, 10455114, 19830908, 10639339, 11302517
- a (3E,5Z)-alka-3,5-dienoyl-CoA => a (2E,4E)-2,4-dienoyl-CoA (EC 5.3.3.21; RXN-12520)
   enzyme: Δ3,5-Δ2,4-dienoyl-CoA isomerase, encoded by DCI1 (YOR180C); evidence: experimental, PMID 10381339, 10455114, 19830908, 10639339, 11302517
- a (2E,5Z)-alka-2,5-dienoyl-CoA <=> a (3E,5Z)-alka-3,5-dienoyl-CoA (EC 5.3.3.8; RXN-12519)
   enzyme: putative dodecenoyl-CoA isomerase, encoded by DCI1 (YOR180C)
   enzyme: d3,d2-Enoyl-CoA Isomerase, encoded by ECI1 (YLR284C)
- (2E,5Z)-tetradecenoyl-CoA <=> (3E,5Z)-tetradeca-3,5-dienoyl-CoA (EC 5.3.3.8; RXN0-5391)
   enzyme: putative dodecenoyl-CoA isomerase, encoded by DCI1 (YOR180C)
   enzyme: Δ3,Δ2-enoyl-CoA isomerase, encoded by ECI1 (YLR284C); evidence: experimental, PMID 9837886, 9813046, 11302517, 11399063, 14741345
- (3Z)-dodec-3-enoyl-CoA <=> (2E)-dodec-2-enoyl-CoA (EC 5.3.3.8; RXN-7931)
   enzyme: putative dodecenoyl-CoA isomerase, encoded by DCI1 (YOR180C)
   enzyme: Δ3,Δ2-enoyl-CoA isomerase, encoded by ECI1 (YLR284C); evidence: experimental, PMID 9837886, 9813046, 11302517, 11399063, 14741345
- a (3E)-3-enoyl-CoA <=> a (2E)-2-enoyl-CoA (EC 5.3.3.8; RXN-7836)
   enzyme: putative dodecenoyl-CoA isomerase, encoded by DCI1 (YOR180C)
   enzyme: d3,d2-Enoyl-CoA Isomerase, encoded by ECI1 (YLR284C)
- a protein with incorrect disulfide bonds => a protein with correct disulfide bonds (EC 5.3.4.1; 5.3.4.1-RXN)
   enzyme: protein disulfide isomerase, encoded by EUG1 (YDR518W), MPD2 (YOL088C), PDI1 (YCL043C)
   enzyme: disulfide isomerase, encoded by MPD1 (YOR288C)
   enzyme: EPS1, encoded by EPS1 (YIL005W)
- (3E)-dec-3-enoyl-CoA <=> (2E)-dec-2-enoyl-CoA (EC 5.3.3.8; RXN-14804)
   enzyme: putative dodecenoyl-CoA isomerase, encoded by DCI1 (YOR180C)
   enzyme: Δ3-Δ2-enoyl-CoA isomerase, encoded by ECI1 (YLR284C); evidence: experimental, PMID 9837886, 9813046
- (3Z,5E)-dodeca-3,5-dienoyl-CoA => (2E,5E)-dodeca-2,5-dienoyl-CoA (EC 5.3.3.8; RXN-14800)
   enzyme: putative dodecenoyl-CoA isomerase, encoded by DCI1 (YOR180C)
   enzyme: Δ3-Δ2-enoyl-CoA isomerase, encoded by ECI1 (YLR284C); evidence: experimental, PMID 9837886, 9813046
- (3E)-undec-3-enoyl-CoA <=> (3E)-undec-2-enoyl-CoA (EC 5.3.3.8; RXN-14777)
   enzyme: putative dodecenoyl-CoA isomerase, encoded by DCI1 (YOR180C)
   enzyme: Δ3-Δ2-enoyl-CoA isomerase, encoded by ECI1 (YLR284C); evidence: experimental, PMID 9837886, 9813046, 11302517, 11399063, 14741345
